Nelf: innate immunity interactions
Curated in InnateDB. Organism: Mus musculus.

Egr1 interacts with Nelf (physical association). chromatin immunoprecipitation assay, stem cell, embryo, PMID 15749018
Egr2 interacts with Nelf (physical association; Nelf dna). chromatin immunoprecipitation assay, CD4-positive helper T cell, lymphoid tissue, PMID 23548837